tRNA (guanine(26)-N(2)/guanine(27)-N(2))-dimethyltransferase
Rhea reaction RHEA:43136

Enzyme classification: EC 2.1.1.215, tRNA (guanine(26)-N(2)/guanine(27)-N(2))-dimethyltransferase
Equation: guanosine(26)/guanosine(27) in tRNA + 4 S-adenosyl-L-methionine = N(2)-dimethylguanosine(26)/N(2)-dimethylguanosine(27) in tRNA + 4 S-adenosyl-L-homocysteine + 4 H(+)
Left side:
- guanosine(26)/guanosine(27) in tRNA: GENERIC:10353; reactive part GMP residue (CHEBI:74269, position 26); reactive part GMP residue (CHEBI:74269, position 27)
- 4 x S-adenosyl-L-methionine [S-adenosyl-L-methionine zwitterion]: CHEBI:59789; formula C15H23N6O5S, charge 1; SMILES C[S+](CC[C@H]([NH3+])C(=O)[O-])C[C@H]1O[C@@H](n2cnc3c(N)ncnc32)[C@H](O)[C@@H]1O
Right side:
- N(2)-dimethylguanosine(26)/N(2)-dimethylguanosine(27) in tRNA: GENERIC:10354; reactive part N(2)-dimethylguanosine 5'-phosphate residue (CHEBI:74513, position 26); reactive part N(2)-dimethylguanosine 5'-phosphate residue (CHEBI:74513, position 27)
- 4 x S-adenosyl-L-homocysteine [S-adenosyl-L-homocysteine zwitterion]: CHEBI:57856; formula C14H20N6O5S, charge 0; SMILES Nc1ncnc2c1ncn2[C@@H]1O[C@H](CSCC[C@H]([NH3+])C(=O)[O-])[C@@H](O)[C@H]1O
- 4 x H(+) [hydron]: CHEBI:15378; formula H, charge 1; SMILES [H+]
Reaction SMILES (left to right): *O[C@H]1[C@@H](O)[C@H](N2C=NC3=C2N=C(N)NC3=O)O[C@@H]1COP(*)(=O)[O-].*O[C@H]1[C@@H](O)[C@H](N2C=NC3=C2N=C(N)NC3=O)O[C@@H]1COP(*)(=O)[O-].C[S+](CC[C@H]([NH3+])C(=O)[O-])C[C@H]1O[C@@H](N2C=NC3=C2N=CN=C3N)[C@H](O)[C@@H]1O.C[S+](CC[C@H]([NH3+])C(=O)[O-])C[C@H]1O[C@@H](N2C=NC3=C2N=CN=C3N)[C@H](O)[C@@H]1O.C[S+](CC[C@H]([NH3+])C(=O)[O-])C[C@H]1O[C@@H](N2C=NC3=C2N=CN=C3N)[C@H](O)[C@@H]1O.C[S+](CC[C@H]([NH3+])C(=O)[O-])C[C@H]1O[C@@H](N2C=NC3=C2N=CN=C3N)[C@H](O)[C@@H]1O>>*O[C@H]1[C@@H](O)[C@H](N2C=NC3=C2N=C(N(C)C)NC3=O)O[C@@H]1COP(*)(=O)[O-].*O[C@H]1[C@@H](O)[C@H](N2C=NC3=C2N=C(N(C)C)NC3=O)O[C@@H]1COP(*)(=O)[O-].NC1=NC=NC2=C1N=CN2[C@@H]1O[C@H](CSCC[C@H]([NH3+])C(=O)[O-])[C@@H](O)[C@H]1O.NC1=NC=NC2=C1N=CN2[C@@H]1O[C@H](CSCC[C@H]([NH3+])C(=O)[O-])[C@@H](O)[C@H]1O.NC1=NC=NC2=C1N=CN2[C@@H]1O[C@H](CSCC[C@H]([NH3+])C(=O)[O-])[C@@H](O)[C@H]1O.NC1=NC=NC2=C1N=CN2[C@@H]1O[C@H](CSCC[C@H]([NH3+])C(=O)[O-])[C@@H](O)[C@H]1O.[H+].[H+].[H+].[H+]
Status: approved, chemically balanced.
Gene Ontology function: GO:0160103 tRNA (guanine(26)-N2/guanine(27)-N2)-dimethyltransferase activity
Cross-references: MetaCyc RXN-12380

Enzymes curated in Swiss-Prot (1 proteins, 1 organisms):
- Aquifex aeolicus (strain VF5): trm1, tRNA (guanine(26)-N(2)/guanine(27)-N(2))-dimethyltransferase (O67010; experimental; PMID:19491098, PMID:21844194)

Literature: PMID:19491098
